Curated chemical-gene interactions, Comparative Toxicogenomics Database
Organism: Cavia porcellus

The compound binds to protein:
- HTR1B (PMID 11888550)

Compound: Sumatriptan (MeSH D018170)
